IMP biosynthesis via de novo pathway in Shewanella baltica (strain OS223)

Class: Purine metabolism

Sub-pathway: 5-amino-1-(5-phospho-D-ribosyl)imidazole from N(2)-formyl-N(1)-(5-phospho-D-ribosyl)glycinamide
Step 2 of 2: Phosphoribosylformylglycinamidine cyclo-ligase, gene purM (Sbal223_2549), UniProt B8EAL4, EC 6.3.3.1
  2-formamido-N(1)-(5-O-phospho-beta-D-ribosyl)acetamidine + ATP = 5-amino-1-(5-phospho-beta-D-ribosyl)imidazole + ADP + phosphate + H(+) [RHEA:23032]
  Location: Cytoplasm
  Evidence for the pathway: by sequence model

Sub-pathway: 5-amino-1-(5-phospho-D-ribosyl)imidazole-4-carboxamide from 5-amino-1-(5-phospho-D-ribosyl)imidazole-4-carboxylate
Step 1 of 2: Phosphoribosylaminoimidazole-succinocarboxamide synthase, gene purC (Sbal223_0555), UniProt B8E8I2, EC 6.3.2.6
  5-amino-1-(5-phospho-D-ribosyl)imidazole-4-carboxylate + L-aspartate + ATP = (2S)-2-[5-amino-1-(5-phospho-beta-D-ribosyl)imidazole-4-carboxamido]succinate + ADP + phosphate + 2 H(+) [RHEA:22628]
  Evidence for the pathway: by sequence model
